Fluorometholone
KEGG drug group DG00294

## Class
- Anti-inflammatory
- DG01955  Corticosteroid
- DG02068  Glucocorticoid

## Members
- D01367  Fluorometholone (JP18/USP/INN)  <JP/US>
- D04221  Fluorometholone acetate (USP)  <US>

## Comment
- ATC code: C05AA06 D07AB06 D07XB04 D10AA01 S01BA07 S01CB05
